Pathway figure: Mechanical stimulation triggers Ca2+ influx through Piezo1/Piezo2, and this process promotes cell proliferation via two distinct pathways: 1
Paper: Tumor microenvironment and mechanotransduction pathways: Novel targets and new directions for cancer therapy. Xinjie Zhang, et al. Mechanobiol Med. 2026 Jun;4(2). PMC13122221, F2
Automatic matches of the figure's words to Homo sapiens gene names (unchecked): PIEZO2, CDH1, PIEZO1, MTOR, GRHL3, RNF114

Caption: Mechanical stimulation triggers Ca2+ influx through Piezo1/Piezo2, and this process promotes cell proliferation via two distinct pathways: 1. The Piezo2 pathway: Ca2+ activates AKT, which inactivates GSK-3β. The inactivated GSK-3β stabilizes the transcription factor Snail, which then regulates epithelial-mesenchymal transition (EMT)-associated molecules, ultimately driving cell proliferation; 2. The Piezo1 pathway (exemplified in cancer cells): Ca2+ activates signaling cascades including PI3K/AKT/mTOR and MAPKs. These pathways promote cell cycle progression and suppress apoptosis, thereby facilitating cell proliferation. Created with BioGDP.com.35
